MNXR194049: 4-aminobenzoate N-oxygenase

Reaction: AH2 + 4-aminobenzoate + 2 O2 = A + 4-nitrobenzoate + 2 H2O
Not balanced or not checked.
Compounds:
- AH2 (MNXM1105763; chebi:17499), H4*, charge 0, SMILES [H][*]([H])([H])[H]
- 4-aminobenzoate (MNXM421; chebi:17836), C7H6NO2, charge -1, SMILES NC1=CC=C(C(=O)[O-])C=C1
- O2 (MNXM735438; chebi:15379), O2, charge 0, SMILES O=O
- A (MNXM35; chebi:13193), H4*, charge 0, SMILES [H][*]([H])([H])[H]
- 4-nitrobenzoate (MNXM8152; chebi:142863), C7H4NO4, charge -1, SMILES O=C([O-])C1=CC=C([N+](=O)[O-])C=C1
- H2O (WATER; mnx:WATER), H2O, charge 0, SMILES [H]O[H]
EC numbers: 1.14.99.68 (4-aminobenzoate N-oxygenase)

The same reaction in each source database:
- Rhea 58888: 4-aminobenzoate + AH2 + 2 O2 = 4-nitrobenzoate + A + 2 H2O
